Organism: Gallus gallus
Source: PhosphoSitePlus kinase-substrate dataset
Notation: residue and position, then seven residues on each side, with modifiable residues in lower case

Substrates (1):
- CRK (CRK proto-oncogene, adaptor protein): Y222 GGPEPGPyAQPSINT (in vivo and in vitro, human kinase)

Kinase: ABL1 (ABL proto-oncogene 1, non-receptor tyrosine kinase)
